Reaction: hydrogencarbonate (MNXM1094693) [side 1] + S-glutathionyl-ethacrynic-acid (MNXM162248) [side 1] + Prostaglandin-f2beta (MNXM740258) [side 2] = hydrogencarbonate (MNXM1094693) [side 2] + S-glutathionyl-ethacrynic-acid (MNXM162248) [side 2] + Prostaglandin-f2beta (MNXM740258) [side 1]
Mass and charge balanced. Transport between compartments.
Compounds:
- hydrogencarbonate (MNXM1094693; chebi:17544), CHO3, charge -1, SMILES [H]OC(=O)[O-]
- S-glutathionyl-ethacrynic-acid (MNXM162248; biggM:HC02201), C23H27Cl2N3O9S, charge 0, SMILES C=C(CC)C(=O)C1=C(Cl)C(Cl)=C(OCC(=O)SC[C@H](NC(=O)CC[C@H](N)C(=O)O)C(=O)NCC(=O)O)C=C1
- Prostaglandin-f2beta (MNXM740258; biggM:HC02216), C20H33O5, charge -1, SMILES CCCCC[C@H](O)/C=C/[C@@H]1[C@@H](CC=CCCCC(=O)[O-])[C@H](O)C[C@H]1O

The same reaction in each source database:
- BiGG: Bicarbonate [extracellular] + S-glutathionyl-ethacrynic-acid [extracellular] + Prostaglandin-f2beta [cytosol] = Bicarbonate [cytosol] + S-glutathionyl-ethacrynic-acid [cytosol] + Prostaglandin-f2beta [extracellular]

Names: Resistance-Nodulation-Cell Division (RND)
EC numbers: 2.A.60.1.5
Source identifiers: BiGG r2298
MetaNetX MNXR106195
